Terguride (JAN/INN)
KEGG drug D01348
Also called: Teluron (TN)

## Properties
* Formula: C20H28N4O
* Exact mass: 340.2263
* Mol weight: 340.46

## Efficacy
* Antihyperprolactinemia, Dopamine D2 receptor agonist, Prolactin inhibitor

## Targets
* DRD2
* PRL

## Pathways of the targets
* Neuroactive ligand-receptor interaction (hsa04080)
* Dopaminergic synapse (hsa04728)
* Prolactin signaling pathway (hsa04917)

## Class
* Neuropsychiatric agent
* DG01472  Dopamine agonist
* DG01468  Dopamine D2-receptor agonist
* DG01964  Ergot alkaloid

## Classification
* Anatomical Therapeutic Chemical (ATC) classification > G GENITO URINARY SYSTEM AND SEX HORMONES > G02 OTHER GYNECOLOGICALS > G02C OTHER GYNECOLOGICALS > G02CB Prolactine inhibitors > G02CB06 Terguride
* Drug groups > Neuropsychiatric agent > DG01472  Dopamine agonist > DG01468  Dopamine D2-receptor agonist
* Drug groups > Neuropsychiatric agent > DG01964  Ergot alkaloid
* Target-based classification of drugs > G Protein-coupled receptors > Rhodopsin family > Dopamine > DRD2
* Target-based classification of drugs > Signaling molecules and receptors > Cytokines > CSF and other factors > PRL

## Comment
* ATC code: G02CB06

## Cross-references
* CAS: 37686-84-3
* PubChem: 7848411
* LigandBox: D01348
* NIKKAJI: J32.502C
